# C-peptide
KEGG compound C16120

Properties:
* Sequence: Glu Ala Glu Asp Leu Gln Val Gly Gln Val Glu Leu Gly Gly Gly Pro Gly Ala Gly Ser Leu Gln Pro Leu Ala Leu Glu Gly Ser Leu Gln
* Type: Peptide
* Organism: Homo sapiens

Classification:
* Bioactive peptides > Pancreatic peptides > Insulin / C-peptide

Cross-references:
* PubChem: 47205430
* NIKKAJI: J2.798.054F
